Lysine-specific permease (LYP1, YNL268W, UniProt P32487)

Organism: Saccharomyces cerevisiae S288C
Location: Membrane; Multi-pass membrane protein
General function: Involved in transport
Specific function: High-affinity permease for lysine

Metabolites
L-Lysine; hydron

Gene Ontology
Component: cell part; membrane; membrane part; intrinsic to membrane; integral to membrane
Function: transporter activity; transmembrane transporter activity; active transmembrane transporter activity; amine transmembrane transporter activity; amino acid transmembrane transporter activity
Process: establishment of localization; transport; amine transport; amino acid transport; transmembrane transport

References
PMID 8368011, PMID 8740425, PMID 9169873, PMID 10654085, PMID 14562106, PMID 12872131, PMID 15665377, PMID 16847258, PMID 18407956